MNXR185204: [dimethylamine--corrinoid protein] Co-methyltransferase

Reaction: methylamine (MNXM255) = dimethylamine (MNXM796) + a [Co(I) dimethylamine-specific corrinoid protein] (MNXM8885)
Not balanced or not checked.
Compounds:
- methylamine (MNXM255; chebi:59338), CH6N, charge 1, SMILES [H]C([H])([H])[N+]([H])([H])[H]
- dimethylamine (MNXM796; chebi:58040), C2H8N, charge 1, SMILES C[NH2+]C
- a [Co(I) dimethylamine-specific corrinoid protein] (MNXM8885; metacycM:MtbC-Proteins), C54H79CoN14O9*2, charge 0, SMILES [*]N[C@@H](CC1=CNC=[N+]1[Co-4]123N4C5=C(C)C6=[N+]1C(=CC1=[N+]2C(=C(C)C2=[N+]3[C@@](C)([C@H]4[C@H](CC(N)=O)[C@@]5(C)CCC(=O)NC[C@@H](C)O)[C@@](C)(CC(N)=O)[C@@H]2CCC(N)=O)[C@@](C)(CC(N)=O)[C@@H]1CCC(N)=O)C(C)(C)[C@@H]6CCC(N)=O)C([*])=O
EC numbers: 2.1.1.249 ([dimethylamine--corrinoid protein] Co-methyltransferase)

The same reaction in each source database:
- ModelSEED rxn43513: H+ + (CH3)2NH + MtbC-Proteins = Methanamine
